iEcolC_1368: Nitrogen Metabolism
Organism: Escherichia coli ATCC 8739
13 reactions and 16 genes.

1. 4-(2-Aminoethyl)-1,2-benzenediol:oxygen oxidoreductase(deaminating)(flavin-containing), EC 1.4.3.4, 1.4.9.2, 1.4.3.21, 1.4.99.4
   Dopamine + H2O + O2 => 3,4-Dihydroxyphenylacetaldehyde + Hydrogen peroxide + Ammonium  (periplasm)
   Genes: EcolC_2269

2. Allantoinase, EC 3.5.2.5
   Allantoin + H2O => Allantoate + H+  (cytosol)
   Genes: EcolC_3111

3. Cyanate aminohydrolase, EC 4.2.1.104
   Cyanate + 3 H+ + Bicarbonate => 2 CO2 + Ammonium  (cytosol)
   Genes: EcolC_3285

4. Nitrate reductase (Ubiquinol-8)
   Nitrate [periplasm] + Ubiquinol-8 [cytosol] => H2O [periplasm] + Nitrite [periplasm] + Ubiquinone-8 [cytosol]
   Genes: (EcolC_1447 and EcolC_1444) and EcolC_1448 and EcolC_1445 and EcolC_1446

5. Nitrite Reductase (Ubiquinole-8, periplasm)
   2 H+ [periplasm] + Nitrite [periplasm] + 3 Ubiquinol-8 [cytosol] => 2 H2O [periplasm] + Ammonium [periplasm] + 3 Ubiquinone-8 [cytosol]
   Genes: EcolC_3957 and EcolC_3956 and EcolC_3955 and EcolC_3954

6. Nitrite Reductase (Menaquinole-8, periplasm)
   2 H+ [periplasm] + 3 Menaquinol 8 [cytosol] + Nitrite [periplasm] => 2 H2O [periplasm] + 3 Menaquinone 8 [cytosol] + Ammonium [periplasm]
   Genes: EcolC_3957 and EcolC_3956 and EcolC_3955 and EcolC_3954

7. Nitrate reductase (Menaquinol-8) (periplasm), EC 1.7.99.4
   Menaquinol 8 [cytosol] + Nitrate [periplasm] => H2O [periplasm] + Menaquinone 8 [cytosol] + Nitrite [periplasm]
   Genes: (EcolC_1447 and EcolC_1444) and EcolC_1448

8. Nitric oxide dioxygenase, EC 1.14.12.17
   Nicotinamide adenine dinucleotide - reduced + 2 Nitric oxide + 2 O2 => H+ + Nicotinamide adenine dinucleotide + 2 Nitrate  (cytosol)
   Genes: EcolC_1125

9. Nitric oxide dioxygenase, EC 1.14.12.17
   Nicotinamide adenine dinucleotide phosphate - reduced + 2 Nitric oxide + 2 O2 => H+ + Nicotinamide adenine dinucleotide phosphate + 2 Nitrate  (cytosol)
   Genes: EcolC_1125

10. NADH:flavorubredoxin oxidoreductase, EC 1.7.1.14
   H+ + Nicotinamide adenine dinucleotide - reduced + 2 Nitric oxide => H2O + Nitrous oxide + Nicotinamide adenine dinucleotide  (cytosol)
   Genes: EcolC_1002 and EcolC_1001

11. Phenethylamine oxidase, EC 1.4.3.4, 1.4.3.22, 1.4.3.21, 1.4.3.6
   H2O + O2 + Phenethylamine => Hydrogen peroxide + Ammonium + Phenylacetaldehyde  (periplasm)
   Genes: EcolC_2269

12. Tyramine:oxygen oxidoreductase(deaminating)(flavin-containing) (periplasm), EC 1.4.3.4, 1.4.3.22, 1.4.9.2, 1.4.3.21, 1.4.99.4
   H2O + O2 + Tyramine => 4-Hydroxyphenylacetaldehyde + Hydrogen peroxide + Ammonium  (periplasm)
   Genes: EcolC_2269

13. Ureidoglycolate hydrolase, EC 3.5.3.19, 3.5.1.116
   H2O + 2 H+ + (-)-Ureidoglycolate => CO2 + Glyoxylate + 2 Ammonium  (cytosol)
   Genes: EcolC_3117